Malonyl-CoA biosynthesis in Staphylococcus aureus (strain COL)

Class: Lipid metabolism

Sub-pathway: malonyl-CoA from acetyl-CoA
Step 1 of 1: Acetyl-coenzyme A carboxylase carboxyl transferase subunit alpha, gene accA (SACOL1747), UniProt Q5HF74, EC 2.1.3.15
  N(6)-carboxybiotinyl-L-lysyl-[protein] + acetyl-CoA = N(6)-biotinyl-L-lysyl-[protein] + malonyl-CoA [RHEA:54728]
  Location: Cytoplasm
  Evidence for the pathway: by sequence model
Step 1 of 1: Acetyl-coenzyme A carboxylase carboxyl transferase subunit beta, gene accD (SACOL1748), UniProt Q5HF73, EC 2.1.3.15
  N(6)-carboxybiotinyl-L-lysyl-[protein] + acetyl-CoA = N(6)-biotinyl-L-lysyl-[protein] + malonyl-CoA [RHEA:54728]
  Cofactors: Zn(2+)
  Location: Cytoplasm
  Function: Component of the acetyl coenzyme A carboxylase (ACC) complex. Biotin carboxylase (BC) catalyzes the carboxylation of biotin on its carrier protein (BCCP) and then the CO(2) group is transferred by the transcarboxylase to acetyl-CoA to form malonyl-CoA.
  Evidence for the pathway: by sequence model
